MNXR161167: Phospholipid: diacylglycerol acyltransferase (20:5(5Z,8Z,11Z,14Z,17Z)/20:5(5Z,8Z,11Z,14Z,17Z)/16:0)

Reaction: 1,2-Diacyl-sn-glycerol(20:5(5Z,8Z,11Z,14Z,17Z)/20:5(5Z,8Z,11Z,14Z,17Z)) + Phosphatidylcholine(18:0/16:0) = 1-18:0-2-lysophosphatidylcholine + Triacylglycerol (20:5(5Z,8Z,11Z,14Z,17Z)/20:5(5Z,8Z,11Z,14Z,17Z)/16:0)
Not balanced or not checked.

The same reaction in each source database:
- BiGG PLDAGAT_EPA_EPA_PALM_PC_4_c (Phospholipid: diacylglycerol acyltransferase (20:5(5Z,8Z,11Z,14Z,17Z)/20:5(5Z,8Z,11Z,14Z,17Z)/16:0)): 1-18:0-2-lysophosphatidylcholine + Triacylglycerol (20:5(5Z,8Z,11Z,14Z,17Z)/20:5(5Z,8Z,11Z,14Z,17Z)/16:0) = 1,2-Diacyl-sn-glycerol(20:5(5Z,8Z,11Z,14Z,17Z)/20:5(5Z,8Z,11Z,14Z,17Z)) + Phosphatidylcholine(18:0/16:0)
